Reaction: 1D-myo-inositol hexakisphosphate + H2O = 1D-myo-inositol 1,2,3,4,5-pentakisphosphate + phosphate
Mass and charge balanced.
Compounds:
- 1D-myo-inositol hexakisphosphate (MNXM1364235; chebi:58130), C6H6O24P6, charge -12, SMILES O=P([O-])([O-])O[C@H]1[C@H](OP(=O)([O-])[O-])[C@@H](OP(=O)([O-])[O-])[C@H](OP(=O)([O-])[O-])[C@@H](OP(=O)([O-])[O-])[C@H]1OP(=O)([O-])[O-]
- H2O (WATER; mnx:WATER), H2O, charge 0, SMILES [H]O[H]
- 1D-myo-inositol 1,2,3,4,5-pentakisphosphate (MNXM733901; chebi:177294), C6H7O21P5, charge -10, SMILES O=P([O-])([O-])O[C@@H]1[C@@H](OP(=O)([O-])[O-])[C@H](OP(=O)([O-])[O-])[C@@H](O)[C@H](OP(=O)([O-])[O-])[C@@H]1OP(=O)([O-])[O-]
- phosphate (MNXM9; chebi:43474), HO4P, charge -2, SMILES [H]OP(=O)([O-])[O-]

The same reaction in each source database:
- MetaCyc: phytate + H2O => D-myo-inositol (1,2,3,4,5)-pentakisphosphate + phosphate
- Rhea: 1D-myo-inositol hexakisphosphate + H2O = 1D-myo-inositol 1,2,3,4,5-pentakisphosphate + phosphate
- ModelSEED: H2O + Phytate = Phosphate + Inositol 1,2,3,5,6-pentakisphosphate

Names: 6-phytase; Myo-inositol-hexaphosphate 6-phosphohydrolase; Phytase; Phytate 6-phosphatase; myo-inositol-hexakisphosphate 4-phosphohydrolase; R03372; myo-Inositol-hexakisphosphate 6-phosphohydrolase; RXN-10940.p; RXN-10940.r; 6-PHYT-RXN; reac_130; rxn123_p; 4-phytase; multiple inositol-polyphosphate phosphatase
EC numbers: 3.1.3.26 (4-phytase); 3.1.3.62 (multiple inositol-polyphosphate phosphatase)
Source identifiers: MetaCyc RXN-10940, Rhea 68308, ModelSEED rxn02418, ModelSEED rxn21239, ModelSEED rxn21240, ModelSEED rxn30591, ModelSEED rxn32084
MetaNetX MNXR145625
